A compound

## Properties
- Formula: C39H44N2O7
- Exact mass: 652.3149
- Mol weight: 652.77

## Classification
- Phytochemical compounds > Alkaloids > Alkaloids derived from tyrosine > Isoquinoline alkaloids

Name of this compound: Thalidasine
KEGG compound C09656

## Cross-references
- CAS: 16623-56-6
- PubChem: 11846
- ChEBI: 9512
- KNApSAcK: C00001921
- J-GLOBAL: J66.391C
